Caption: Predicted periplasmic localization of quinate and shikimate catabolism to protocatechuate. Genetic evidence from this study suggests that the sequential action of the QuiA membrane-bound quinate/shikimate dehydrogenase (), the QuiB dehydroquinate dehydratase (), and the QuiC dehydroshikimate dehydratase () produces protocatechuate in the periplasm. Protocatechuate thus formed could then be transported across the inner membrane (dashed horizontal lines) into the cytoplasm by the PcaK and VanK permeases. Such compartmentation would reduce competition for intermediates that are common to both the catabolic pathway and the biosynthetic pathway for generation of aromatic amino acids. The putative porin QuiX () may mediate entry of quinate and shikimate into the periplasm from outside the cell.
Paper: The Physiological Contribution of Acinetobacter PcaK, a Transport System That Acts upon Protocatechuate, Can Be Masked by the Overlapping Specificity of VanK. David A. D’Argenio, et al. J Bacteriol. 1999 Jun;181(11):3505-3515. PMC93819, FIG. 5
Pathway figure: Predicted periplasmic localization of quinate and shikimate catabolism to protocatechuate
